Category: neurotrophin
Organism: Homo sapiens
Source: HGNC, functional category of intercellular communication
Parent category: ligand

Members (4):
BDNF, NGF, NTF3, NTF4